Reaction: hydrogencarbonate [side 1] + prostaglandin A1 [side 2] + S-glutathionyl-ethacrynic-acid [side 1] = hydrogencarbonate [side 2] + prostaglandin A1 [side 1] + S-glutathionyl-ethacrynic-acid [side 2]
Mass and charge balanced. Transport between compartments.
Compounds:
- hydrogencarbonate (MNXM1094693; chebi:17544), CHO3, charge -1, SMILES [H]OC(=O)[O-]
- prostaglandin A1 (MNXM1108266; chebi:57398), C20H31O4, charge -1, SMILES CCCCC[C@H](O)/C=C/[C@H]1C=CC(=O)[C@@H]1CCCCCCC(=O)[O-]
- S-glutathionyl-ethacrynic-acid (MNXM162248; biggM:HC02201), C23H27Cl2N3O9S, charge 0, SMILES C=C(CC)C(=O)C1=C(Cl)C(Cl)=C(OCC(=O)SC[C@H](NC(=O)CC[C@H](N)C(=O)O)C(=O)NCC(=O)O)C=C1

The same reaction in each source database:
- BiGG: Bicarbonate [extracellular] + S-glutathionyl-ethacrynic-acid [extracellular] + Prostaglandin A1(1-) [cytosol] = Bicarbonate [cytosol] + S-glutathionyl-ethacrynic-acid [cytosol] + Prostaglandin A1(1-) [extracellular]

Names: Resistance-Nodulation-Cell Division (RND)
EC numbers: 2.A.60.1.5
Source identifiers: BiGG r2259
MetaNetX MNXR106156
